# Cannabinoid receptor 1  CNR1 (Cannabinoid receptor 1, CNR1, UniProt P21554)

Organism: Homo sapiens

## Reactions it takes part in
Anandamide => Cannabinoid receptor 1  CNR1

## Function
Involved in cannabinoid-induced CNS effects. Acts by inhibiting adenylate cyclase. Could be a receptor for anandamide. Inhibits L-type Ca(2+) channel current. Isoform 2 and isoform 3 have altered ligand binding